Curated chemical-gene interactions, Comparative Toxicogenomics Database
Organism: organism not stated

Interactions in context:
- the compound inhibits the reaction [[NR1H4 protein binds to RXRA protein] which binds to ABCB11 promoter] (PMID 26241054)
- Zinc Sulfate inhibits the reaction [the compound inhibits the reaction [[NR1H4 protein binds to RXRA protein] which binds to ABCB11 promoter]] (PMID 26241054)
- CAT protein inhibits the reaction [[Penicillamine co-treated with the compound] results in increased activity of FAS protein] (PMID 12175101)
- Hydrogen Peroxide affects the reaction [[Penicillamine co-treated with the compound] results in increased activity of FAS protein] (PMID 12175101)
- [Penicillamine co-treated with the compound] affects the localization of and results in increased activity of FAS protein (PMID 12175101)
- the compound inhibits the reaction [Guanosine 5'-O-(3-Thiotriphosphate) binds to GNAS protein] (PMID 15546818)
- the compound inhibits the reaction [Guanosine Diphosphate binds to GNAS protein] (PMID 15546818)
- the compound inhibits the reaction [Guanosine Triphosphate binds to GNAS protein] (PMID 15546818)

Effects on cell and tissue processes:
- [the compound results in increased abundance of Copper] which results in increased glutathione binding (PMID 30537864)
- [[manganese chloride results in increased abundance of Manganese] co-treated with [the compound results in increased abundance of Copper]] results in increased glutathione binding (PMID 30537864)
- [[Mercuric Chloride results in increased abundance of Mercury] co-treated with [the compound results in increased abundance of Copper]] results in increased glutathione binding (PMID 30537864)
- the compound results in increased lipid catabolic process (PMID 9568736)
- glabridin inhibits the reaction [the compound results in increased lipid catabolic process] (PMID 9568736)
- [the compound co-treated with Hydrogen Peroxide] results in increased lipid oxidation (PMID 27618287)
- [[the compound co-treated with Hydrogen Peroxide] results in increased lipid oxidation] which results in increased oxidation of 1-palmitoyl-2-docosahexaenoyl-sn-glycero-3-phosphocholine (PMID 27618287)
- [[[the compound co-treated with Hydrogen Peroxide] results in increased lipid oxidation] which results in increased oxidation of 1-palmitoyl-2-docosahexaenoyl-sn-glycero-3-phosphocholine] which results in increased abundance of Pimelic Acids analog (PMID 27618287)
- the compound results in increased lipoprotein oxidation (PMID 9568736)
- [the compound results in increased lipoprotein oxidation] which results in increased abundance of 5,6-epoxycholesterol (PMID 9568736)
- [the compound results in increased lipoprotein oxidation] which results in increased abundance of 7-ketocholesterol (PMID 9568736)
- [the compound results in increased lipoprotein oxidation] which results in increased abundance of cholest-5-en-3 beta,7 alpha-diol (PMID 9568736)
- [the compound results in increased lipoprotein oxidation] which results in increased abundance of Cholesterol, LDL analog (PMID 10232833)
- glabridin inhibits the reaction [the compound results in increased lipoprotein oxidation] (PMID 9568736)
- glabridin inhibits the reaction [[the compound results in increased lipoprotein oxidation] which results in increased abundance of 5,6-epoxycholesterol] (PMID 9568736)
- glabridin inhibits the reaction [[the compound results in increased lipoprotein oxidation] which results in increased abundance of 7-ketocholesterol] (PMID 9568736)
- glabridin inhibits the reaction [[the compound results in increased lipoprotein oxidation] which results in increased abundance of cholest-5-en-3 beta,7 alpha-diol] (PMID 9568736)
- [the compound co-treated with alpha-Tocopherol] results in increased membrane lipid catabolic process (PMID 9409331)

Compound: Copper Sulfate (MeSH D019327)
